EC 3.5.1.87: N-carbamoyl-L-amino-acid hydrolase (BRENDA) (part 3 of 3)
Reaction: an N-carbamoyl-L-2-amino acid (a 2-ureido carboxylate) + H2O = an L-2-amino acid + NH3 + CO2

Purification:
- a one-step purification procedure of the recombinant L-N-carbamoylase fused to the HIS6-tag is employed using immobilized cobalt affinity chromatography; Sinorhizobium meliloti [Martinez-Rodriguez 2005]
- ammonium sulfate, phenyl-Sepharose CL-4B, partially purified; Geobacillus stearothermophilus [Ishikawa 1994]
- ammonium sulfate, phenyl-Sepharose, DEAE-cellulose, phenyl-Sepharose, Sephadex G-100; Pseudomonas sp. [Ishikawa 1996]
- anion-exchange chromatography, hydrophobic interaction chromatography hydroxyapatite chromatography used for purification of native expressed protein; Pseudomonas sp. [Ohmachi 2004]
- DEAE-Sephacel, ammonium sulfate, phenyl-Sepharose CL-4B, Mono Q, Superose 12 HR; Achromobacter xylosoxidans [Ogawa 1995]
- native enzyme 60fold to homogeneity by heat treatment at 70°C for 2 min, anion exchange chromatography of the supernatant, hydrophobic interaction chromatography, ultrafiltration, and gel filtration; Brevibacillus reuszeri [Nandanwar 2013a, Nandanwar 2013b]
- one-step purification procedure of SmLcar mutants fused to the His6 tag employing cobalt affinity chromatography; Sinorhizobium meliloti [Martinez-Rodriguez 2006]
- purified 58fold to homogeneity with a yield of 16.1% by three steps of column chromatography; Pseudomonas sp. ON4a [Martínez-Rodríguez 2010]
- purified to over 95% purity; Geobacillus stearothermophilus [Martinez-Rodriguez 2008]
- purity of 95%, purified enzyme is used for analytical analysis and enzyme immobilization; Geobacillus kaustophilus [Yen 2010]
- recombinant enzyme by cobalt affinity chromatography, ultrafiltration and dialysis; Geobacillus stearothermophilus [Soriano-Maldonado 2015]
- recombinant enzyme from Escherichia coli; Pseudomonas sp. [Duan 2012]
- recombinant His-tagged enzyme from Escherichia coli by nickel affinity chromatography and dialysis; Geobacillus kaustophilus [Hsieh 2015]
- recombinant His6-tagged enzyme, metal affinity chromatography; Paenarthrobacter aurescens [Pietzsch 2000]
- streamline DEAE, Mono Q; Paenarthrobacter aurescens [Wilms 1999]

Renaturation:
- protein from inclusion bodies is solubilized, recovered and purified by metal affinity chromatography; Pseudomonas sp. [Ohmachi 2004]

Application:
- enzyme immobilization on solid matrix results in a great enhancement of the enzyme activity toward N-formyl-tryptophan, the reaction can be repeated for several cycles, method optimization, overview; Geobacillus stearothermophilus [Soriano-Maldonado 2015]
- immobilization of the enzyme by covalent coupling to a solid support material including additional cross-linking with polyaldehyde-dextran, method development, overview. Temperature and pH optima of immobilized enzyme are increased by 10°C and 0.5 unit, respectively. The enzyme is significantly stabilized, it is recycled nine times with about 100% conversion efficiency when batch experiments are carried out at 35°C, pH 7.5, for the 180 min cycle; Brevibacillus reuszeri [Nandanwar 2013b]
- biotechnology (production of optically pure L-amino acids by an enzymatic method named hydantoinase process); Sinorhizobium meliloti [Martinez-Rodriguez 2005]
- synthesis (development of a bienzymatic biocatalyst system comprising an N-succinylamino acid racemase from Geobacillus kaustophilus CECT4264 and the enantiospecific L-N-carbamoylase from Geobacillus stearothermophilus CECT43. The biocatalyst system is able to produce optically pure natural and non-natural L-amino acids starting from racemic mixtures of N-acetyl-, N-formyl- and N-carbamoyl-amino acids by dynamic kinetic resolution. The fastest conversion rate is found with N-formyl-aminoacids, followed by N-carbamoyl- and N-acetyl-amino acids, and the an N-succinylamino acid racemase proves to be the limiting step of the system due to its lower specific activity, overview); Geobacillus stearothermophilus [Soriano-Maldonado 2014]
- synthesis (production of a cell biocatalyst for the production of L-homophenylalanine from D,L-homophenylalanylhydantoin by coexpression of the pydB gene and a thermostable L-N-carbamoylase gene from Bacillus kaustophilus CCRC11223 in Escherichia coli JM109. The expression levels of dihydropyrimidinase and l-N-carbamoylase in the recombinant Escherichia coli cells are estimated to be about 20% of the respective total soluble proteins. When 1% (w/v) isopropyl-beta-D-thiogalactopyranoside-induced cells are used as biocatalysts, a conversion yield of 49% for D,L-homophenylalanylhydantoin with more than 99% enantiomeric excess can be reached in 16 h at pH 7.0 from 10 mM D,L-homophenylalanylhydantoin. The cells can be reused for at least eight cycles at a conversion yield of more than 43%. Coexpression of pydB and lnc in Escherichia coli might be a potential biocatalyst for production of L-homophenylalanylhydantoin); Geobacillus kaustophilus [Kao 2008]
- synthesis (production of different optically pure L-alpha-amino acids starting from different racemic N-formyl- and N-carbamoyl-amino acids using a dynamic kinetic resolution approach with immobilized L-N-carbamoylase and N-succinyl-amino acid racemase as biocatalysts, the system is effective for the biosynthesis of natural and unnatural L-amino acids (enantiomeric excess over 99.5%), overview); Geobacillus stearothermophilus [Soriano-Maldonado 2015]
- synthesis (the enzyme shows promise as a potential biocatalyst for L-alpha-amino acid production); Brevibacillus reuszeri [Nandanwar 2013a]
- synthesis (to develop a recombinant Escherichia coli whole cell system for the conversion of racemic N-carbamoyl-L-homophenylalanine to L-homophenylalanine, naaar gene from Deinococcus radiodurans and L-N-carbamoylase gene from Bacillus kaustophilus BCRC11223 are cloned and coexpressed in Escherichia coli cells. Recombinant cells treated with 0.5% toluene at 30°C for 30 min exhibit enhanced N-acylamino acid racemase and L-N-carbamoylase activities, which are about 20fold and 60fold, respectively, higher than those of untreated cells. Using toluene-permeabilized recombinant Escherichia coli cells, a maximal productivity of 7.5 mmol L-homophenylalanine/l h with more than 99% yield could be obtained from 150 mmol racemic N-carbamoyl-D-homophenylalanine. Permeabilized cells show considerable stability in the bioconversion process using 10 mmol racemic N-carbamoyl-D-homophenylalanine as substrate, no significantly decrease in conversion yield for L-homophenylalanine is found in the eight cycles); Geobacillus kaustophilus [Hsu 2007]
- synthesis a bi-enzyme process for the synthesis of L-homophenylalanine from N-carbamoyl-D-homophenylalanine with immobilized N-acylamino acid racemase and immobilized L-N-carbamoylase. In batch operation, quantitative conversion is achieved. It is a promising alternative for the synthesis of L-homophenylalanine from racemate of N-carbamoyl-DL-homophenylalanine; Geobacillus kaustophilus [Yen 2010]

Names used:
- ADS79_04835; Brevibacillus reuszeri [Wang 2015]
- AtcC; Pseudomonas sp. [Duan 2012]
- BsLcar; Geobacillus stearothermophilus [Martinez-Rodriguez 2008, Pozo-Dengra 2010, Soriano-Maldonado 2015, Soriano-Maldonado 2014]
- hyuC (gene name, from the hyu gene cluster containing four genes with novel cluster organization characteristics); Siminovitchia fordii [Mei 2009]
- immobilized L-N-carbamoylase; Geobacillus kaustophilus [Yen 2010]
- L-carbamoylase; Siminovitchia fordii [Mei 2009]
- L-methionine-N-carbamoylase; Brevibacillus reuszeri [Nandanwar 2013b, Wang 2015]
- L-N-carbamoylase; Sinorhizobium meliloti, Geobacillus kaustophilus, Geobacillus stearothermophilus, Brevibacillus reuszeri [Martinez-Rodriguez 2006, Martinez-Rodriguez 2005, Kao 2008, Hsu 2007, Martinez-Rodriguez 2008, Yen 2010, Soriano-Maldonado 2015, Nandanwar 2013a, Nandanwar 2013b, Soriano-Maldonado 2014, Wang 2015, Hsieh 2015]
- L-NCC amidohydrolase; Pseudomonas sp. [Duan 2012]
- Lnc; Geobacillus kaustophilus [Kao 2008, Hsieh 2015]
- LNCA; Geobacillus kaustophilus [Hsu 2007]
- N-carbamoyl-amino-acid amidohydrolase; Geobacillus stearothermophilus [Pozo-Dengra 2010]
- N-carbamoyl-L-amino acid amidohydrolase; Pseudomonas sp. ON4a [Martínez-Rodríguez 2010]
- N-carbamoyl-L-amino acid amidohydrolase immobilized on Eupergit C; Geobacillus kaustophilus [Yen 2010]
- N-carbamoyl-L-amino-acid amidohydrolase; Pseudomonas sp., Geobacillus stearothermophilus [Ohmachi 2004, Martinez-Rodriguez 2008]
- N-carbamoyl-L-amino-acid hydrolase; Pseudomonas sp., Sinorhizobium meliloti [Ohmachi 2004, Martinez-Rodriguez 2006, Martinez-Rodriguez 2005]
- N-carbamoyl-L-cysteine amidohydrolase; Pseudomonas sp. ON4a [Martínez-Rodríguez 2010]
- N-carbamoyl-L-cysteine-acid amidohydrolase; Pseudomonas sp. [Ohmachi 2004]
- NCC amidohydrolase; Pseudomonas sp., Pseudomonas sp. ON4a [Ohmachi 2004, Martínez-Rodríguez 2010]
- SmLcar; Sinorhizobium meliloti [Martinez-Rodriguez 2006]

Specific activity (µmol/min/mg):
- 10 pH 8.0, 50°C, free enzyme; Geobacillus kaustophilus [Yen 2010]
- 2.91 pH 8.0, 50°C, immobilized enzyme; Geobacillus kaustophilus [Yen 2010]

Temperature Range [°C]:
- 40 80 upon immobilization the operational pH range and temperature range are markedly broadened, ca. 85% relative activity at 40°C for immoblized enzyme, 100% for free enzyme. At 80°C ca. 35% relative activity for free enzyme and 40% for the immobilized enzyme is observed; Geobacillus kaustophilus [Yen 2010]

Temperature Stability [°C]:
- 60 the thermostability is significantly enhanced upon immobilization. The free enzyme experiences a decline in activity when the incubation temperature is increased from 50 to 60°C, the activity remains essentially unchanged for the immobilized enzyme. Even at higher temperatures the immobilized enzyme still displays higher thermostabilities than the free enzyme. Incubation at 80°C results in a complete loss of both, the free and immobilized enzyme; Geobacillus kaustophilus [Yen 2010]
- 80 incubation at 80°C results in a complete loss of both, the free and immobilized enzyme; Geobacillus kaustophilus [Yen 2010]

pH Optimum:
- 8 free and immobilized enzyme; Geobacillus kaustophilus [Yen 2010]

pH Range:
- 5 11 upon immobilization the operational pH range and temperature range are markedly broadened, ca. 35% relative activity at pH 5 for immoblized enzyme, 85% for free enzyme. At pH 11 ca. 60% relative activity for free enzyme and 50% for the immobilized enzyme is observed; Geobacillus kaustophilus [Yen 2010]

References:
[Ishikawa 1994] Ishikawa, T.; Mukohara, Y.; Watabe, K.; Kobayashi, S.; Nakamura, H. Microbial conversion of DL-5-substituted hydantoins to the corresponding L-amino acids by Bacillus stearothermophilus NS1122A (1994), Biosci. Biotechnol. Biochem., 58, 265-270.
[Ogawa 1995] Ogawa, J.; Miyake, H.; Shimizu, S. Purification and characterization of N-carbamoyl-L-amino acid amidohydrolase with broad substrate specificity from Alcaligenes xylosoxidans (1995), Appl. Microbiol. Biotechnol., 43, 1039-1043.
[Ishikawa 1996] Ishikawa, T.; Watabe, K.; Mukohara, Y.; Nakamura, H. N-carbamyl-L-amino acid amidohydrolase of Pseudomonas sp. strain NS671: purification and some properties of the enzyme expressed in Escherichia coli (1996), Biosci. Biotechnol. Biochem., 60, 612-615.
[Wilms 1999] Wilms, B.; Wiese, A.; Syldatk, C.; Mattes, R.; Altenbuchner, J.; Pietzsch, M. Cloning, nucleotide sequence and expression of a new L-N-carbamoylase gene from Arthrobacter aurescens DSM 3747 in E. coli (1999), J. Biotechnol., 68, 101-113.
[Pietzsch 2000] Pietzsch, M.; Wiese, a.; Ragnitz, K.; wilms, B.; Altenbuchner, J.; Mattes, R.; Syldatk, C. Purification of recombinant hydantoinase and L-N-carbamoylase from Arthrobacter aurescens expressed in Escherichia coli: comparison of wild-type and genetically modified proteins (2000), J. Chromatogr., 737, 179-186.
[Ohmachi 2004] Ohmachi, T.; Narita, M.; Kawata, M.; Bizen, A.; Tamura, Y.; Asada, Y. A novel N-carbamoyl-L-amino acid amidohydrolase of Pseudomonas sp. strain ON-4a: purification and characterization of N-carbamoyl-L-cysteine amidohydrolase expressed in Escherichia coli (2004), Appl. Microbiol. Biotechnol., 65, 686-693.
[Martinez-Rodriguez 2006] Martinez-Rodriguez, S.; Andujar-Sanchez, M.; Clemente Jimenez, J.M.; Jara-Perez, V.; Rodriguez-Vico, F.; Las Heras-Vazquez, F.J. Thermodynamic and mutational studies of l-N-carbamoylase from Sinorhizobium meliloti CECT 4114 catalytic centre (2006), Biochimie, 88, 837-847.
[Martinez-Rodriguez 2005] Martinez-Rodriguez, S.; Clemente-Jimenez, J.M.; Rodriguez-Vico, F.; Las Heras-Vazquez, F.J. Molecular cloning and biochemical characterization of L-N-carbamoylase from Sinorhizobium meliloti CECT4114 (2005), J. Mol. Microbiol. Biotechnol., 9, 16-25.
[Kao 2008] Kao, C.H.; Lo, H.H.; Hsu, S.K.; Hsu, W.H. A novel hydantoinase process using recombinant Escherichia coli cells with dihydropyrimidinase and L-N-carbamoylase activities as biocatalyst for the production of L-homophenylalanine (2008), J. Biotechnol., 134, 231-239.
[Hsu 2007] Hsu, S.; Lo, H.; Lin, W.; Chen, I.; Kao, C.; Hsu, W. Stereoselective synthesis of L-homophenylalanine using the carbamoylase method with in situ racemization via N-acylamino acid racemase (2007), Process Biochem., 42, 856-862.
[Martinez-Rodriguez 2008] Martinez-Rodriguez, S.; Garcia-Pino, A.; Las Heras-Vazquez, F.J.; Clemente-Jimenez, J.M.; Rodriguez-Vico, F.; Loris, R.; Garcia-Ruiz, J.M.; Gavira, J.A. Crystallization and preliminary crystallographic studies of the recombinant L-N-carbamoylase from Geobacillus stearothermophilus CECT43 (2008), Acta Crystallogr. Sect. F, 64, 1135-1138.
[Martínez-Rodríguez 2010] Martínez-Rodríguez, S.; Martínez-Gómez, A.I.; Rodríguez-Vico, F.; Clemente-Jiménez, J.M.; Las Heras-Vázquez, F.J. Carbamoylases: characteristics and applications in biotechnological processes (2010), Appl. Microbiol. Biotechnol., 85, 441-458.
[Pozo-Dengra 2010] Pozo-Dengra, J.; Martinez-Gomez, A.I.; Martinez-Rodriguez, S.; Clemente-Jimenez, J.M.; Rodriguez-Vico, F.; Las Heras-Vazquez, F.J. Evaluation of substrate promiscuity of an L-carbamoyl amino acid amidohydrolase from Geobacillus stearothermophilus CECT43 (2010), Biotechnol. Prog., 26, 954-959.
[Mei 2009] Mei, Y.Z.; Wan, Y.M.; He, B.F.; Ying, H.J.; Ouyang, P.K. New gene cluster from the thermophile Bacillus fordii MH602 in the conversion of DL-5-substituted hydantoins to L-amino acids (2009), J. Microbiol. Biotechnol., 19, 1497-1505.
[Yen 2010] Yen, M.; Hsu, W.; Lin, S. Synthesis of L-homophenylalanine with immobilized enzymes (2010), Process Biochem., 45, 667-674.
[Soriano-Maldonado 2015] Soriano-Maldonado, P.; Las Heras-Vazquez, F.J.; Clemente-Jimenez, J.M.; Rodriguez-Vico, F.; Martinez-Rodriguez, S. Enzymatic dynamic kinetic resolution of racemic N-formyl- and N-carbamoyl-amino acids using immobilized L-N-carbamoylase and N-succinyl-amino acid racemase (2015), Appl. Microbiol. Biotechnol., 99, 283-291.
[Nandanwar 2013a] Nandanwar, H.S.; Vohra, R.M.; Hoondal, G.S. Trimeric l-N-carbamoylase from newly isolated Brevibacillus reuszeri HSN1: a potential biocatalyst for production of l-?-amino acids (2013), Biotechnol. Appl. Biochem., 60, 219-230.
[Nandanwar 2013b] Nandanwar, H.; Vohra, R.; Hoondal, G. Enhanced stability of newly isolated trimeric L-methionine-N-carbamoylase from Brevibacillus reuszeri HSN1 by covalent immobilization (2013), Biotechnol. Appl. Biochem., 60, 305-315.
[Duan 2012] Duan, J.; Zhang, Q.; Zhao, H.; Du, J.; Bai, F.; Bai, G. Cloning, expression, characterization and application of atcA, atcB and atcC from Pseudomonas sp. for the production of L-cysteine (2012), Biotechnol. Lett., 34, 1101-1106.
[Soriano-Maldonado 2014] Soriano-Maldonado, P.; Rodriguez-Alonso, M.; Hernandez-Cervantes, C.; Rodriguez-Garcia, I.; Clemente-Jimenez, J.; Rodriguez-Vico, F.; Martinez-Rodriguez, S.; Las Heras-Vazquez, F. Amidohydrolase process: expanding the use of L-N-carbamoylase/N-succinyl-amino acid racemase tandem for the production of different optically pure L-amino acids (2014), Process Biochem., 49, 1281-1287.
[Wang 2015] Wang, J.P.; Liu, B.; Liu, G.H.; Chen, D.J.; Ge, C.B.; Chen, Z.; Che, J.M. Genome sequence of Brevibacillus reuszeri NRRL NRS-1206T, an L-N-carbamoylase-producing Bacillus-like bacterium (2015), Genome Announc., 3, e01063-15 .
[Hsieh 2015] Hsieh, Y.; Lin, S. Effect of PEGylation on the activity and stability of horseradish peroxidase and L-N-carbamoylase in aqueous phases (2015), Process Biochem., 50, 1372-1378 .